Ptchd3 (MGI:MGI:1921925)
Organism: Mus musculus
Type: Gene Ontology causal activity model

Other statements:
- Ptchd3 (located in sperm midpiece) [direct assay: PMID 17904097]